Organism: Homo sapiens

Regulation collected from pathway and interaction resources:
1. FOXP3 (Forkhead box protein P3) regulates transcription of [this gene product] [HTRIdb; PMID 20554955]
2. STAT6 (Signal transducer and activator of transcription 6) regulates transcription of [this gene product] [PAZAR; PMID 21828071]
3. Binding partners, no direction known: FCAR [HINT, SPIKE; PMID 12768205, 37872175, 17145710]

Intercellular roles and location: cell surface, extracellular, plasma membrane, receptor, secreted, transmembrane

Target: IGHA1
Identifier: P01876
Protein name: Immunoglobulin heavy constant alpha 1